Curated chemical-gene interactions, Comparative Toxicogenomics Database
Organism: Sus scrofa

The compound results in increased expression of mRNA:
- ICAM1 (PMID 8685910)
- PLAU (PMID 9853007)

The compound results in increased activity of protein:
- PLAU (PMID 9853007)

The compound results in increased expression of protein:
- PLAUR (PMID 9853007)

The compound results in increased cleavage of protein:
- PLG (PMID 9853007)

Interactions in context:
- Amiloride inhibits the reaction [[the compound results in increased activity of PLAU protein] which results in increased cleavage of PLG protein] (PMID 9853007)
- [the compound results in increased activity of PLAU protein] which results in increased cleavage of PLG protein (PMID 9853007)
- Amiloride inhibits the reaction [the compound results in increased cleavage of PLG protein] (PMID 9853007)

Effects on cell and tissue processes:
- the compound results in increased heterotypic cell-cell adhesion, in Aorta, Endothelial Cells, Cells, Cultured (PMID 8685910)
- [the compound results in increased heterotypic cell-cell adhesion] which results in increased activity of MPO protein, in Aorta, Endothelial Cells, Cells, Cultured (PMID 8685910)
- [the compound results in increased heterotypic cell-cell adhesion] which results in increased leukocyte adhesion to vascular endothelial cell, in Aorta, Endothelial Cells, Cells, Cultured (PMID 8685910)
- [[the compound results in increased heterotypic cell-cell adhesion] which results in increased leukocyte adhesion to vascular endothelial cell] which results in increased activity of MPO protein, in Aorta, Endothelial Cells, Cells, Cultured (PMID 8685910)
- ICAM1 protein affects the reaction [the compound results in increased heterotypic cell-cell adhesion], in Aorta, Endothelial Cells, Cells, Cultured (PMID 8685910)
- ICAM1 protein affects the reaction [[the compound results in increased heterotypic cell-cell adhesion] which results in increased activity of MPO protein], in Aorta, Endothelial Cells, Cells, Cultured (PMID 8685910)
- ICAM1 protein affects the reaction [[the compound results in increased heterotypic cell-cell adhesion] which results in increased leukocyte adhesion to vascular endothelial cell], in Aorta, Endothelial Cells, Cells, Cultured (PMID 8685910)
- ICAM1 protein affects the reaction [[[the compound results in increased heterotypic cell-cell adhesion] which results in increased leukocyte adhesion to vascular endothelial cell] which results in increased activity of MPO protein], in Aorta, Endothelial Cells, Cells, Cultured (PMID 8685910)
- the compound results in increased leukocyte adhesion to vascular endothelial cell, in Aorta, Endothelial Cells, Cells, Cultured (PMID 8685910)
- [the compound results in increased leukocyte adhesion to vascular endothelial cell] which results in increased activity of MPO protein, in Aorta, Endothelial Cells, Cells, Cultured (PMID 8685910)
- ICAM1 protein affects the reaction [the compound results in increased leukocyte adhesion to vascular endothelial cell], in Aorta, Endothelial Cells, Cells, Cultured (PMID 8685910)
- ICAM1 protein affects the reaction [[the compound results in increased leukocyte adhesion to vascular endothelial cell] which results in increased activity of MPO protein], in Aorta, Endothelial Cells, Cells, Cultured (PMID 8685910)
- the compound results in increased protein phosphorylation, in Aorta, Endothelial Cells, Cells, Cultured (PMID 9400712)
- the compound affects regulation of cell shape, in Aorta, Endothelial Cells, Cells, Cultured (PMID 8685910, 9400712)
- herbimycin inhibits the reaction [the compound affects regulation of cell shape], in Aorta, Endothelial Cells, Cells, Cultured (PMID 9400712)
- mannosamine inhibits the reaction [the compound affects regulation of cell shape], in Aorta, Endothelial Cells, Cells, Cultured (PMID 9400712)

Compound: Asbestos, Serpentine (MeSH D017632)
